SPANXD (Homo sapiens): relations recorded in Comparative Toxicogenomics Database

SPANXD is affected by 5-aza-2'-deoxycytidine [PMID 21856257]; Resveratrol [PMID 25888808]; aflatoxin B1 [PMID 32234424]; benzo[a]pyrene [PMID 27901495, 32234424]; cadmium atom [PMID 24376830]; clothianidin [PMID 31626844]; copper(II) oxide [PMID 22077320]; copper(II) sulfate [PMID 19549813]; maleic acid [PMID 28392987]; mercury dibromide [PMID 26272509]; methylmercury chloride [PMID 28001369]; sodium arsenite [PMID 29301061]; valproic acid [PMID 28001369].